A pathway in Canis familiaris.

How the pathway is wired (the order is not curated; it follows the arrows of the diagram):
1. D -> SMAD1
2. SMAD5 -> SMAD5 (dashed line)
3. SMAD4 -> SMAD4 (dashed line)
4. SMAD1 -> SMAD1 (dashed line)
5. ID2 -> MSC
6. ID2 -> ELK1
7. ID2 -> ID2
8. ID2 -> TCF3
9. ID2 -> MYOG
10. ID2 -> CDK2
11. ID2 -> PAX8
12. ID2 -> PAX2
13. CDK2 -> ID2
14. CDK2 -> ID3
15. CDK2 -> CCNA2
16. CDK2 -> CCNE1
17. ID3 is linked to P
18. ID3 -> CDK2
19. D is linked to IGF1R
20. D -> IRS1
21. IRS1 -> PI3K
22. BMPR2 is linked to D
23. ACVRL1 is linked to D
24. D is linked to TCR
25. D -> LCK
26. LCK -> RAS
27. RAS -> MAPK
28. MAPK -> ERK
29. ATF3 -> SMAD3
30. CTNNB1 -> ID1
31. ID1 -> PSMD4
32. ID1 -> TERT
33. ID1 -> NFKB1
34. ID1 -> RELA
35. ID1 -> ELK1
36. P is linked to ID2
37. P is linked to RB1

Also drawn, without a connecting line: ATF3; SMAD3

Members (51): ID1, ID2, ID3, ID4, RB1, RBL2, RBL1, TCF3, MYOD1, CDK2, CCNA2, CCNE1, ELK1, ELK4, ELK3, PSMD4, HES1, PAX5, PAX2, PAX8, MYF5, MYF6, MYOG, TCF12, SREBF1, MSC, BMP2, BMPR2, VEGFA, FLT1, KDR, SMAD1, SMAD4, SMAD5, ATF3, SMAD3, TGFB1, ACVRL1, LCK, IGF1R, IGF1, IRS1, CTNNB1, TERT, NFKB1, RELA, BMP6, CD40LG, NGF, EGF, TCF7L2

Pathway name: ID signaling pathway
Canis familiaris pathway, WikiPathways WP1168
This pathway was inferred from Homo sapiens pathway WP53(r20789)] with a 71% conversion rate.
Classified as: Inhibitor of DNA binding signaling pathway

Inhibitor of DNA binding (ID) proteins are members of the helix-loop-helix (HLH) family of proteins which lack a DNA binding domain themselves but bind to other family members inhibiting their DNA binding capacity. This family of proteins is comprised of IDs 1, 2, 3 and 4. They can be stimulated by ligands such as the Vascular Endothelial Growth Factor (VEGF), TGF beta and the T cell receptor.

Source: NetPath http://www.netpath.org/pathways?path_id=NetPath_5

NetPath 5; cellmap:5 - Id Signaling Pathway
The Id Signaling Pathway was kindly reviewed by Jonathan Perk and other members of Robert Benezra’s lab. This cancer signaling pathway is available at Cancer Cell Map (http://cancer.cellmap.org) and NetPath (http://www.netpath.org) and is part of a collaborative project between the Computational Biology Center at Memorial Sloan-Kettering Cancer Center (http://cbio.mskcc.org), PandeyLab at Johns Hopkins University (http://pandeylab.igm.jhmi.edu) and Institute of Bioinformatics (http://www.ibioinformatics.org).  If you use this pathway, you must cite the Cancer Cell Map and NetPath websites until the pathway is published.

http://cancer.cellmap.org; http://www.netpath.org

Diagram labels: CY -> NU; Accession Number: NetPath 5; cellmap:5; Receptor; Ligand; Molecule in the Pathway; Proteins in a complex interaction; Enzyme complex; (Protein-protein interaction); Reaction through unknown mechanisms/molecules; Autophosphorylation; Acetylation; Deacetylation; Glycosylation; Methylation; Demethylation; Palmitoylation; Phosphorylation; Dephosphorylation; Proteolytic cleavage; Sumoylation; Desumoylation; Ubiquitination; Deubiquitination; Activation; Inhibition; Recruitment; Control; Translocation; Cytoplasm; Extracellular; Endosome; Endoplasmic reticulum; Golgi apparatus; Mitochondria; Nucleus; Plasma membrane